Regulated entity: RBCK1
Type: protein
Organism: Homo sapiens
Identifier: Q9BYM8
Protein name: RanBP-type and C3HC4-type zinc finger-containing protein 1

Curated causal relations that act on it:
Ub:E2 (complex: E2 conjugating enzyme, Ubiquitin) up-regulates the activity of RBCK1 by ubiquitination.
  Evidence (PMID 34199813; Homo sapiens): The ubiquitination process is mediated sequentially by three classes of enzymes consisting of a Ub-activating enzyme E1, a Ub-conjugating enzyme E2, and a Ub ligase E3. Ub is first activated by E1 in an adenosine 5′-triphosphate (ATP)-dependent manner t